Brevican core protein (gene BCAN, UniProt Q28062, BMDBP02043)

Organism: Bos taurus
Type: enzyme
General function: Involved in hyaluronic acid binding
Specific function: May play a role in the terminally differentiating and the adult nervous system during postnatal development. Could stabilize interactions between hyaluronan (HA) and brain proteoglycans.

Associated metabolites:
Sucrose; Hyaluronic acid; Hyaluronan